NOX system is central to host defense
NADPH oxidases: an overview from structure to innate immunity-associated pathologies. Arvind Panday, et al. Cell Mol Immunol. 2015 Jan;12(1):5-23. PMC4654378, Figure 2

The NOX system is central to host defense. When induced through various triggering elements (top-left block), NOX family members become activated, producing ROS (central block). The block arrows represent the main signal pathway. While ROS directly kills microorganisms, additional downstream cellular factors work in an orchestrated manner to mount pressure against the invading pathogens or the cells harboring these microbes (right block). However, when non-pathogenic inducers, such as cigarette smoke or alcohol, induce the NOX system, ROS exerts damaging effects on the host, causing pathogenesis. The signaling mechanisms illustrated in this figure include the induction of TLR4-mediated signaling through cigarette smoke and LPS, leading to the activation of NOX4. TLR5 recognizes flagellin and activates NOX1 and Duox2. Virus-like HCV also activates NOX4, leading to ROS production. TLR5 and NOD2, when activated through flagellin or peptidoglycan, respectively, activate Duox2, leading to NLRP3 binding and activation. Furthermore, the NLRP3-mediated induction of caspase-1 activity leads to the maturation of pro-IL-1β and pro-IL-18, promoting the influx and activation of lymphocytes. ROS, produced through NOX, activates NF-κB through various intermediates, including PKC, MEKK and NIK, thereby inducing the upregulation of IL-8, ICAM-1 and VCAM-1 and promoting the lymphocyte influx important for host defense/pathogenesis. HCV, hepatitis C virus; ICAM-1, intercellular adhesion molecule-1; MEKK, MEK kinase; NF-κB, nuclear factor kappa B; NIK, NF-κB-inducing kinase; NOX, NADPH oxidase; PRC, protein kinase C; ROS, reactive oxygen species; TLR, Toll-like receptor; VCAM-1, vascular cell adhesion molecule-1.

Automatic matches of the figure's words to Homo sapiens gene names (unchecked): NOX4, NOX1, IK, NOD2, DUOX2, NDP, VCAM1, ICAM1, NLRP3, IL1B
